iAM_Pc455: Tryptophan metabolism
Organism: Plasmodium cynomolgi strain B
1 reaction and 1 gene.
The model file names no subsystems; reactions are grouped by the subsystem or pathway that their identifiers have in BiGG, VMH, KEGG or MetaCyc, so a group may be only a fragment of its pathway.

reaction | equation | compartment | EC | gene rule | PMID
Tryptophan transaminase | 2-Oxoglutarate + L-Tryptophan <=> L-Glutamate + Indolepyruvate | cytosol | 2.6.1.27 | PCYB_042570 | -